S-linalool synthase
EC 4.2.3.25
Class: Lyases > Carbon-oxygen lyases > Acting on phosphates
Systematic name: geranyl-diphosphate diphosphate-lyase [(3S)-linalool-forming]
Also called: LIS; Lis; 3S-linalool synthase

Reaction:
- geranyl diphosphate + H2O = (3S)-linalool + diphosphate

Reactions in KEGG:
- Geranyl diphosphate + H2O <=> (+)-Linalool + Diphosphate (R07631)

Substrates:
- geranyl diphosphate; H2O

Products:
- (3S)-linalool; diphosphate

Pathways:
- Monoterpenoid biosynthesis (map00902)
- Biosynthesis of secondary metabolites (map01110)

Comment:
- Requires Mn2+ or Mg2+ for activity. Neither (S)- nor (R)-linalyl diphosphate can act as substrate for the enzyme from the flower Clarkia breweri [1]. Unlike many other monoterpene synthases, only a single product, (3S)-linalool, is formed.

Orthologs:
- S-linalool synthase (LIS, K22049)
- (3S)-linalool synthase (TPS14, K15086): Arabidopsis TPS14

History:
- EC 4.2.3.25 created 2006

References:
- Pichersky E et al. Purification and characterization of S-linalool synthase, an enzyme involved in the production of floral scent in Clarkia breweri. Arch Biochem Biophys 316:803-7 (1995) PMID:7864636
- Lucker J et al. Expression of Clarkia S-linalool synthase in transgenic petunia plants results in the accumulation of S-linalyl-beta-D-glucopyranoside. Plant J 27:315-24 (2001) PMID:11532177
- Dudareva N et al. Evolution of floral scent in Clarkia: novel patterns of S-linalool synthase gene expression in the C. breweri flower. Plant Cell 8:1137-48 (1996) PMID:8768373
